Relations of Homo sapiens KCNN2 in PhosphoSitePlus, through Pathway Commons

KCNN2 has its phosphorylation controlled by PRKACA [PMID 16513649].